Text mining of the figure suggests these Homo sapiens genes: ILK, GSK3B, CDH1, CTNNB1, TGFB3, LEF1

Caption: Schematic diagram of the proposed signaling mechanism that stimulates EMT. TGF-β1 (or TGF-β2) promotes the up-regulation of E-cadherin repressors Snail and Slug via MAPK signaling. Snail and Slug inhibit E-cadherin gene expression, thus limiting β-catenin substrate binding at the cell membrane. Through this mechanism, β-catenin–TCF-4 complexes up-regulate synthesis of TGF-β3. TGF-β3, in turn, through Smad signaling can up-regulate levels of LEF-1, a new substrate for β-catenin. β-catenin is further stabilized in the cytoplasm by the actions of TGF-β1, TGF-β2, and TGF-β3 to signal through PI3K. PI3K can then signal molecules such as ILK and AKT, which can phosphorylate and inactivate GSK-3β, a protein that targets both Snail and β-catenin for degradation through the ubiquitin proteosome pathway. This high amount of cytoplasmic β-catenin achieved through GSK-3β phosphorylation and E-cadherin repression will promote association with LEF-1, upon which these β-catenin–LEF-1 complexes will translocate to the nucleus to promote transcription of EMT target genes (vimentin, fibronectin).
Paper: Snail and Slug Promote Epithelial-Mesenchymal Transition through β-Catenin–T-Cell Factor-4-dependent Expression of Transforming Growth Factor-β3. Damian Medici, et al. Mol Biol Cell. 2008 Nov;19(11):4875-4887. PMC2575183, F7
Pathway figure: Proposed signaling mechanism that stimulates EMT
